Pathway figure: The expression and role of cyclic nucleotide signalling pathway in control of electrical activity in pituitary cells
Paper: Dependence of the Excitability of Pituitary Cells on Cyclic Nucleotides. Stanko S. Stojilkovic, et al. J Neuroendocrinol. ;24(9):1183-1200. PMC3421050, F5

Caption: Schematic representation of the expression and role of cyclic nucleotide signalling pathway in control of electrical activity in pituitary cells. BK, big calcium-activated potassium channels; CNG, cyclic nucleotide-gated channels; GPCR, G protein-coupled receptors; HCN, hyperpolarisation-activated nonselective cation channels; Kir, inward rectifier potassium channels; L, dihydropyridine-sensitive voltage-gated calcium channels; Nab, background Na+-conducting channels; Nav, TTX-resistant voltage-gated Na+ channels; PKA, protein kinase A; PKG, protein kinase G; pGc, particulate gyanylyl cyclase; sGC, soluble guanylyl cyclase.
